Reaction: S-Adenosyl-L-methionine + Kaempferol <-> S-Adenosyl-L-homocysteine + Kaempferide (SABIO-RK)

Dianthus caryophyllus: kaempferol 4'-O-methyltransferase (EC 2.1.1.155). Source: Purification and properties of a new S-adenosyl-L-methionine:flavonoid 4`-O-methyltransferase from carnation (Dianthus caryophyllus L.) (PMID 12899699).
  - Kaempferol + S-Adenosyl-L-methionine => Kaempferide + S-Adenosyl-L-homocysteine; rate law Competitive product inhibition; pH 7, 25 °C; concentration(S-Adenosyl-L-methionine) 0.0001 to 0.0003 M, concentration(unknown compound) 2e-06 M, Ki(S-Adenosyl-L-homocysteine) 1.2e-05 ± 1e-06 M, concentration(S-Adenosyl-L-homocysteine) 0 to 5e-05 M, Km(Kaempferol) 1.7e-06 ± 9e-08 M, Vmax 0.001587 ± 5.167e-06 mol s^-1 g^-1, concentration(Kaempferol) 0 to 1e-05 M